Curated chemical-gene interactions, Comparative Toxicogenomics Database
Organism: Homo sapiens

The compound results in decreased activity of protein:
- KCNH2, KCNH6 (PMID 23917377)

Interactions in context:
- KCNH2 protein results in increased susceptibility to the compound (PMID 23917377)

Effects on cell and tissue processes:
- [KCNH2 protein results in increased susceptibility to the compound] which results in decreased cell population proliferation, in HEK293 Cells (PMID 23917377)
- the compound results in decreased cell population proliferation, in HT29 Cells (PMID 23917377)
- the compound results in decreased cell population proliferation, in Brain, Cell Line, Tumor (PMID 23917377)
- the compound results in decreased negative regulation of mitotic cell cycle, in Brain, Cell Line, Tumor (PMID 23917377)

Compound: N-(1-(2,3-dimethoxyphenyl)-4-methyl-3-penten-1-yl)-1-(5-bromofurfuryl)-1-piperidyl-4-amine (MeSH C531033)
